USP14: Structure, Function, and Target Inhibition
USP14: Structure, Function, and Target Inhibition. Feng Wang, et al. Front Pharmacol. 2021;12:801328. PMC8766727, F6

USP14 is involved in several canonical signaling pathway. USP14 deubiquitinates NLRC5, then inhibits TNFα release and NF-κB signaling activation. USP14 deubiquitinates K63-linked RIG-I and decreased the RIG-I-induced activation of NF-κB signaling. USP14 deubiquitinates K48-linked I-κBα and promote the NF-κB signaling. USP14 deubiquitinates and stabilize β-catenin and then activated the Wnt/β-catenin signaling pathway. In contrast, inhibition or knockdown of USP14 attenuated the Wnt/β-catenin signaling. Treatment of USP14 with B-AP15 suppressed the Notch1 signaling and also inhibited the phosphorylation of Akt and Erk1/2.

Possible Homo sapiens genes, matched automatically to the figure's text: NLRC5, USP14, CTNNB1, NOTCH1
Possible Mus musculus genes, matched automatically to the figure's text: Nlrc5, Rig1, Usp14, Ctnnb1, Notch1
